Ostruthin
KEGG compound C09281

## Properties
  Formula: C19H22O3
  Exact mass: 298.1569
  Mol weight: 298.38

## Classification
  Phytochemical compounds > Phenylpropanoids > Coumarins > Coumarins

## Cross-references
  CAS: 148-83-4
  PubChem: 11472
  ChEBI: 182829 69833
  KNApSAcK: C00002489
  J-GLOBAL: J10.981I
